iAF1260b: ROS Detoxification
Organism: Escherichia coli str. K-12 substr. MG1655
2 reactions and 4 genes.
The model file names no subsystems; reactions are grouped by the subsystem or pathway that their identifiers have in BiGG, VMH, KEGG or MetaCyc, so a group may be only a fragment of its pathway.

1. Catalase, EC 1.11.1.21, 1.11.1.6
   2 Hydrogen peroxide -> 2 H2O + O2  (cytosol)
   Genes: katE or katG Closed in the default model.

2. Superoxide dismutase, EC 1.15.1.1
   2 H+ + 2 Superoxide anion -> Hydrogen peroxide + O2  (cytosol)
   Genes: sodB or sodA Closed in the default model.